Hydrogen sulfide biosynthesis in Xylella fastidiosa (strain 9a5c)

Class: Sulfur metabolism

Sub-pathway: sulfite from sulfate
Step 1 of 3: Sulfate adenylyltransferase subunit 2, gene cysD (XF_1500), UniProt Q9PD79, EC 2.7.7.4
  sulfate + ATP + H(+) = adenosine 5'-phosphosulfate + diphosphate [RHEA:18133]
  Evidence for the pathway: by sequence model
Step 1 of 3: Bifunctional enzyme CysN/CysC, gene cysNC (XF_1501), UniProt Q9PD78, EC 2.7.7.4, 2.7.1.25
  sulfate + ATP + H(+) = adenosine 5'-phosphosulfate + diphosphate [RHEA:18133]
  adenosine 5'-phosphosulfate + ATP = 3'-phosphoadenylyl sulfate + ADP + H(+) [RHEA:24152]
  Function: With CysD forms the ATP sulfurylase (ATPS) that catalyzes the adenylation of sulfate producing adenosine 5'-phosphosulfate (APS) and diphosphate, the first enzymatic step in sulfur assimilation pathway. APS synthesis involves the formation of a high-energy phosphoric-sulfuric acid anhydride bond driven by GTP hydrolysis by CysN coupled to ATP hydrolysis by CysD.
  Function: APS kinase catalyzes the synthesis of activated sulfate.
Step 2 of 3: Bifunctional enzyme CysN/CysC, gene cysNC (XF_1501), UniProt Q9PD78, EC 2.7.7.4, 2.7.1.25
  sulfate + ATP + H(+) = adenosine 5'-phosphosulfate + diphosphate [RHEA:18133]
  adenosine 5'-phosphosulfate + ATP = 3'-phosphoadenylyl sulfate + ADP + H(+) [RHEA:24152]
  Function: With CysD forms the ATP sulfurylase (ATPS) that catalyzes the adenylation of sulfate producing adenosine 5'-phosphosulfate (APS) and diphosphate, the first enzymatic step in sulfur assimilation pathway. APS synthesis involves the formation of a high-energy phosphoric-sulfuric acid anhydride bond driven by GTP hydrolysis by CysN coupled to ATP hydrolysis by CysD.
  Function: APS kinase catalyzes the synthesis of activated sulfate.
Step 3 of 3: Phosphoadenosine 5'-phosphosulfate reductase, gene cysH (XF_1497), UniProt Q9PD82, EC 1.8.4.8
  [thioredoxin]-disulfide + sulfite + adenosine 3',5'-bisphosphate + 2 H(+) = [thioredoxin]-dithiol + 3'-phosphoadenylyl sulfate [RHEA:11724]
  Location: Cytoplasm
  Evidence for the pathway: by sequence model

Sub-pathway: hydrogen sulfide from sulfite (NADPH route)
Step 1 of 1: Sulfite reductase [NADPH] hemoprotein beta-component, gene cysI (XF_1498), UniProt Q9PD81, EC 1.8.1.2
  hydrogen sulfide + 3 NADP(+) + 3 H2O = sulfite + 3 NADPH + 4 H(+) [RHEA:13801]
  Cofactors: siroheme, [4Fe-4S] cluster
  Function: Component of the sulfite reductase complex that catalyzes the 6-electron reduction of sulfite to sulfide. This is one of several activities required for the biosynthesis of L-cysteine from sulfate.
  Evidence for the pathway: by sequence model
